Cholesterol biosynthesis

Organism: Homo sapiens
Source: Reactome R-HSA-191273; GO: cholesterol biosynthetic process (GO:0006695)

Parent pathway: Metabolism of steroids
Sub-pathways:
- Zymostenol biosynthesis via lathosterol (Kandutsch-Russell pathway)
- Lanosterol biosynthesis
- Cholesterol biosynthesis from zymosterol (modified Kandutsch-Russell pathway)
- Cholesterol biosynthesis via desmosterol (Bloch pathway)

Cholesterol is synthesized de novo from acetyl CoA, which is transformed in an initial sequence of 15 reactions into lanosterol. The synthesis of cholesterol from lanosterol is classically said to follow either of two major routes, one in which reduction of the double bond at position 24 in the isooctyl side chain is the final step (cholesterol synthesis via desmosterol, the Bloch pathway (Bloch 1965) and one in which this reduction is the first step (cholesterol biosynthesis via lathosterol, the Kandutsch-Russell (KR) pathway (Kandutsch & Russell 1960).
More recent tracer studies in intact mice and human and mouse cell lines support a revised view of the physiological roles of these two pathways (Mitsche et al. 2015). These studies indicate that the Bloch pathway is the predominant one in most tissues, notably testes and adrenal gland, and is constitutive. Little flux through the complete KR pathway was found in any tissue. Instead, Mitsche et al. observed a modified form of the pathway, in which delta(24)-sterol reductase (DHCR24) reduced zymosterol, a Bloch pathway intermediate, to zymostenol, a KR intermediate, which was then metabolized via the last three steps of the KR pathway to form cholesterol. Usage of this pathway was observed in skin, preputial glands and brain. Here, these reactions are grouped into two pathways. “Zymostenol biosynthesis via lathosterol” contains the initial nine steps of the KR pathway that now appear to play a minor role in cholesterol biosynthesis. “Cholesterol biosynthesis from zymosterol (modified KR pathway)” contains the reaction that generates ZYMSTNL and the three KR reactions that convert it to cholesterol (Mietsche et al. 2015).
The 7-dehydrocholesterol produced by the modified KR pathway in skin is the starting point for the synthesis of D vitamins. Defects in several of the enzymes involved in this process are associated with human disease and have provided useful insights into the regulatory roles of cholesterol and its synthetic intermediates in human development (Gaylor 2002; Herman 2003; Song et al. 2005).
Evidence (PubMed): 12668600, 16054061, 11969204, 3524618, 1390320

Steps:

Reaction 1: ARV1 transports CHOL from ER membrane to plasma membrane
Sterols such as cholesterol (CHOL) synthesised in the endoplasmic reticulum (ER) need to be efficiently transported to the plasma membrane, where 90% of the free sterol pool resides. Conversely, sterols taken up from outside the cell need to be transported back to the ER for esterification to sterol esters. The mechanisms that control this bi-directional movement of sterols are still poorly understood but a likely candidate is protein ARV1 (ARV1). Studies with mutant yeast Arv1 indicate altered intracellular sterol distribution and subsequent defects in sphingolipid metabolism. Human ARV1, a predicted sequence ortholog of yeast Arv1, complements the defects seen associated with deletion of yeast Arv1 (Tinkelenberg et al. 2000, Swain et al. 2002).
Reaction: CHOL [endoplasmic reticulum membrane] -> CHOL [plasma membrane]
Catalyst: ARV1 [endoplasmic reticulum membrane], sterol transfer activity
Where:
  CHOL = cholesterol
Evidence (PubMed): 12145310, 11063737
Follows, from another pathway: Reduction of desmosterol to cholesterol (in Cholesterol biosynthesis via desmosterol (Bloch pathway)); DHCR7 reduces 7-dehydroCHOL to CHOL (in Cholesterol biosynthesis from zymosterol (modified Kandutsch-Russell pathway))

Members (sub-pathways included) (27): ACAT2, ARV1, CYP51A1, DHCR24, DHCR7, EBP, FDFT1, FDPS, GGPS1, HMGCR, HMGCS1, HSD17B7, IDI1, IDI2, LBR, LSS, MSMO1, MVD, MVK, NSDHL, PLPP6, PMVK, SC5D, SQLE, SREBF1, SREBF2, TM7SF2